Automatic matches of the figure's words to Homo sapiens gene names (unchecked): TUG1, SOX2-OT, LINC00115, CCAT2, SNHG12, APC, SOX30, NDRG2, SFRP1, TLE3, NKD1, SLC39A7, TCF7L2, HMGB3, FZD5, DIXDC1, CTNNB1, LGR4, CD44, FZD2, RAC1, MIR1271, MIR520B, EZH2, SNHG1, LEF1-AS1, LINC00689, NORAD

Caption: Role of Wnt signaling pathway-related ncRNAs in the regulation of invasion and migration in prostate cancer. This diagram illustrates the role of Wnt signaling pathway-related ncRNAs in the regulation of invasion and migration in PCa. Blue represents the role of suppressing the Wnt signaling pathway. Red represents roles that facilitate the Wnt signaling pathway.
Paper: Unlocking the role of non-coding RNAs in prostate cancer progression: exploring the interplay with the Wnt signaling pathway. Tong Bu, et al. Front Pharmacol. 2023;14(20):1269233. PMC10565042, F3
Pathway figure: Wnt signaling pathway-related ncRNAs in the regulation of invasion and migration in prostate cancer
